Regulon: NtrC regulon
Organism: Alcanivorax borkumensis SK2
Source: RegPrecise 3
Regulator type: Transcription factor
Regulation mode: activator (repressor)
Size: 14 genes in 5 operons
Method: comparative genomics reconstruction; positions are relative to the first gene's start codon
Biological process: Nitrogen assimilation
Effector: Phosphorylated NtrB, signal histidine kinase
Regulator family: Fis
Regulator locus tag: ABO_2259
Regulog: NtrC - Oceanospirillales/Alteromonadales

Regulated operons:
Operon ureD-ureA-ureB-ureC-ureE-ureJ-ureF-ureG
  Site: TGCATAAATTTGGTGCA at -47 (score 5)
  ureD (ABO_2722): Urease accessory protein, UreD
  ureA (ABO_2721): Urease, gamma subunit (EC 3.5.1.5)
  ureB (ABO_2720): Urease, beta subunit (EC 3.5.1.5)
  ureC (ABO_2719): Urease, alpha subunit (EC 3.5.1.5)
  ureE (ABO_2718): Urease accessory protein, UreE
  ureJ (ABO_2717): Urease accessory protein, UreJ
  ureF (ABO_2716): Urease accessory protein, UreF
  ureG (ABO_2715): Urease accessory protein, UreG
Operon ntrB-ntrC
  Site: TGCACCCATATGGTGCA at -138 (score 5.3)
  ntrB (ABO_2260): Nitrogen regulation protein NR(II) (EC 2.7.3.-)
  ntrC (ABO_2259): Nitrogen regulation protein NR(I), Fis family
Operon PF09694
  Site: CGCACCATTGCGGTGCA at -195 (score 5.2)
  PF09694 (ABO_1930): Conserved hypothetical protein, nitrogen assimilation associated
Operon glnK-amtB
  Sites: TGCCCCATTGTGGTGCG at -213 (score 5); TGCGCTATAATGGCGCG at -200 (score 4.9)
  glnK (ABO_2530): Nitrogen regulatory protein P-II
  amtB (ABO_2529): Ammonium transporter
Operon glnA
  Sites: TGCACTATTTTAGTGCC at -242 (score 5.2); TGCACTGCATCTGTGCA at -211 (score 4.5)
  glnA (ABO_2262): Glutamine synthetase type I (EC 6.3.1.2)
